diphenylarsinic acid
Rattus norvegicus, Comparative Toxicogenomics Database, MeSH C493087

Diphenylarsinic acid results in increased expression of protein modified form:
- Creb1, Fos, Jun, Mapk1, Mapk3, Mapk8, Mapk9 (PMID 34883095)

Diphenylarsinic acid results in increased expression of protein:
- Fos, Hmox1, Hspa1a, Hspa1b, Nfe2l2 (PMID 26645585)
- Jun (PMID 34883095)

Diphenylarsinic acid results in increased secretion of protein:
- Adm, Ccl2, Cxcl1, Fgf2, Il6 (PMID 26645585)

Diphenylarsinic acid results in decreased expression of protein:
- Creb1, Mapk1, Mapk3 (PMID 34883095)
- Dlg1, Grin1 (PMID 24008832)

Diphenylarsinic acid results in increased phosphorylation of protein:
- Creb1, Jun, Mapk1, Mapk3 (PMID 26645585)
- Mapk8 (PMID 28087833)

Diphenylarsinic acid results in decreased expression of mRNA:
- Cyp1a2, Cyp2a2, CYP2C2, Cyp3a2, Cyp3a23-3a1 (PMID 23999541)

Diphenylarsinic acid results in increased expression of mRNA:
- Bcl2, Cyp1b1, Mcl1, Ptgs2 (PMID 23999541)

Interactions in context:
- SB 203580 inhibits the reaction [diphenylarsinic acid results in increased secretion of ADM protein] (PMID 28087833)
- SCH772984 inhibits the reaction [diphenylarsinic acid results in increased secretion of ADM protein] (PMID 28087833)
- pyrazolanthrone inhibits the reaction [diphenylarsinic acid results in increased secretion of CCL2 protein] (PMID 28087833)
- SB 203580 inhibits the reaction [diphenylarsinic acid results in increased secretion of CCL2 protein] (PMID 28087833)
- SCH772984 inhibits the reaction [diphenylarsinic acid results in increased secretion of CCL2 protein] (PMID 28087833)
- U 0126 inhibits the reaction [diphenylarsinic acid results in increased secretion of CCL2 protein] (PMID 28087833)
- pyrazolanthrone inhibits the reaction [diphenylarsinic acid results in increased phosphorylation of CREB1 protein] (PMID 28087833)
- SB 203580 inhibits the reaction [diphenylarsinic acid results in increased phosphorylation of CREB1 protein] (PMID 28087833)
- SCH772984 inhibits the reaction [diphenylarsinic acid results in increased phosphorylation of and results in increased expression of CREB1 protein] (PMID 28087833)
- pyrazolanthrone inhibits the reaction [diphenylarsinic acid results in increased secretion of CXCL1 protein] (PMID 28087833)
- SB 203580 inhibits the reaction [diphenylarsinic acid results in increased secretion of CXCL1 protein] (PMID 28087833)
- SCH772984 inhibits the reaction [diphenylarsinic acid results in increased secretion of CXCL1 protein] (PMID 28087833)
- U 0126 inhibits the reaction [diphenylarsinic acid results in increased secretion of CXCL1 protein] (PMID 28087833)
- pyrazolanthrone inhibits the reaction [diphenylarsinic acid results in increased secretion of FGF2 protein] (PMID 28087833)
- SB 203580 promotes the reaction [diphenylarsinic acid results in increased secretion of FGF2 protein] (PMID 28087833)
- SCH772984 promotes the reaction [diphenylarsinic acid results in increased secretion of FGF2 protein] (PMID 28087833)
- U 0126 promotes the reaction [diphenylarsinic acid results in increased secretion of FGF2 protein] (PMID 28087833)
- diphenylarsinic acid results in increased expression of and results in increased phosphorylation of FOS protein (PMID 28087833)
- pyrazolanthrone inhibits the reaction [diphenylarsinic acid results in increased expression of and results in increased phosphorylation of FOS protein] (PMID 28087833)
- SB 203580 promotes the reaction [diphenylarsinic acid results in increased expression of and results in increased phosphorylation of FOS protein] (PMID 28087833)
- SCH772984 inhibits the reaction [diphenylarsinic acid results in increased expression of and results in increased phosphorylation of FOS protein] (PMID 28087833)
- U 0126 inhibits the reaction [diphenylarsinic acid results in increased expression of and results in increased phosphorylation of FOS protein] (PMID 28087833)
- pyrazolanthrone inhibits the reaction [diphenylarsinic acid results in increased expression of HMOX1 protein] (PMID 28087833)
- SB 203580 inhibits the reaction [diphenylarsinic acid results in increased expression of HMOX1 protein] (PMID 28087833)
- U 0126 inhibits the reaction [diphenylarsinic acid results in increased expression of HMOX1 protein] (PMID 28087833)
- pyrazolanthrone inhibits the reaction [diphenylarsinic acid results in increased expression of HSPA1A protein] (PMID 28087833)
- SCH772984 inhibits the reaction [diphenylarsinic acid results in increased expression of HSPA1A protein] (PMID 28087833)
- U 0126 inhibits the reaction [diphenylarsinic acid results in increased expression of HSPA1A protein] (PMID 28087833)
- pyrazolanthrone inhibits the reaction [diphenylarsinic acid results in increased secretion of IL6 protein] (PMID 28087833)
- SB 203580 inhibits the reaction [diphenylarsinic acid results in increased secretion of IL6 protein] (PMID 28087833)
- SCH772984 promotes the reaction [diphenylarsinic acid results in increased secretion of IL6 protein] (PMID 28087833)
- U 0126 inhibits the reaction [diphenylarsinic acid results in increased secretion of IL6 protein] (PMID 28087833)
- diphenylarsinic acid results in increased expression of and results in increased phosphorylation of JUN protein (PMID 28087833)
- pyrazolanthrone inhibits the reaction [diphenylarsinic acid results in increased phosphorylation of JUN protein] (PMID 28087833)
- SB 203580 promotes the reaction [diphenylarsinic acid results in increased expression of and results in increased phosphorylation of JUN protein] (PMID 28087833)
- SCH772984 inhibits the reaction [diphenylarsinic acid results in increased expression of and results in increased phosphorylation of JUN protein] (PMID 28087833)
- U 0126 inhibits the reaction [diphenylarsinic acid results in increased expression of and results in increased phosphorylation of JUN protein] (PMID 28087833)
- diphenylarsinic acid results in increased phosphorylation of and results in increased expression of MAP2K1 protein (PMID 28087833)
- U 0126 inhibits the reaction [diphenylarsinic acid results in increased expression of MAP2K1 protein] (PMID 28087833)
- diphenylarsinic acid results in increased phosphorylation of and results in increased expression of MAP2K2 protein (PMID 28087833)
- U 0126 inhibits the reaction [diphenylarsinic acid results in increased expression of MAP2K2 protein] (PMID 28087833)
- pyrazolanthrone inhibits the reaction [diphenylarsinic acid results in increased phosphorylation of MAPK1 protein] (PMID 28087833)
- SCH772984 inhibits the reaction [diphenylarsinic acid results in increased phosphorylation of MAPK1 protein] (PMID 28087833)
- U 0126 affects the reaction [diphenylarsinic acid results in increased phosphorylation of MAPK1 protein] (PMID 28087833)
- pyrazolanthrone inhibits the reaction [diphenylarsinic acid results in increased phosphorylation of MAPK3 protein] (PMID 28087833)
- SCH772984 inhibits the reaction [diphenylarsinic acid results in increased phosphorylation of MAPK3 protein] (PMID 28087833)
- U 0126 affects the reaction [diphenylarsinic acid results in increased phosphorylation of MAPK3 protein] (PMID 28087833)
- SCH772984 inhibits the reaction [diphenylarsinic acid results in increased phosphorylation of MAPK8 protein] (PMID 28087833)
- U 0126 inhibits the reaction [diphenylarsinic acid results in increased phosphorylation of MAPK8 protein] (PMID 28087833)
- pyrazolanthrone inhibits the reaction [diphenylarsinic acid results in increased expression of NFE2L2 protein] (PMID 28087833)
- SCH772984 inhibits the reaction [diphenylarsinic acid results in increased expression of NFE2L2 protein] (PMID 28087833)
- U 0126 inhibits the reaction [diphenylarsinic acid results in increased expression of NFE2L2 protein] (PMID 28087833)

Effects on cell and tissue processes:
- diphenylarsinic acid results in increased astrocyte activation, in Cerebellum, Astrocytes, Cells, Cultured (PMID 26645585)
- diphenylarsinic acid results in increased p38MAPK cascade, in Astrocytes (PMID 28087833)
- SCH772984 inhibits the reaction [diphenylarsinic acid results in increased p38MAPK cascade], in Astrocytes (PMID 28087833)
- U 0126 inhibits the reaction [diphenylarsinic acid results in increased p38MAPK cascade], in Astrocytes (PMID 28087833)
- diphenylarsinic acid results in increased positive regulation of cell population proliferation, in Cerebellum, Astrocytes, Cells, Cultured (PMID 26645585)
- diphenylarsinic acid results in increased positive regulation of ERK1 and ERK2 cascade, in Cerebellum, Astrocytes, Cells, Cultured (PMID 26645585)
- diphenylarsinic acid results in increased positive regulation of JNK cascade, in Cerebellum, Astrocytes, Cells, Cultured (PMID 26645585)
- diphenylarsinic acid results in increased positive regulation of p38MAPK cascade, in Cerebellum, Astrocytes, Cells, Cultured (PMID 26645585, 34883095)
